CCHCR1: innate immunity interactions
Curated in InnateDB. Organism: Homo sapiens.

- ALAS1 interacts with CCHCR1 (physical association). two hybrid, PMID 25416956